# UDPglucose:1,3-beta-D-glucan 3-beta-D-glucosyltransferase
KEGG reaction R03118

[Equation]
UDP-glucose + 1,3-beta-D-Glucan <=> UDP + 1,3-beta-D-Glucan

[Compounds]
* UDP (C00015, C9H14N2O12P2)
* UDP-glucose (C00029, C15H24N2O17P2)
* 1,3-beta-D-Glucan (C00965, (C6H10O5)n)

[Substrate-product pairs]
* UDP / UDP-glucose (RC00005)

[Pathways]
* Starch and sucrose metabolism (map00500)
* Metabolic pathways (map01100)

[Enzymes]
* 1,3-beta-glucan synthase (EC 2.4.1.34)

[Orthologs]
* 1,3-beta-glucan synthase (K00706): budding yeast GSC2, FKS1, FKS3

[Comment]
* Same as: R06020

[Cross-references]
* RHEA: 21479
